The TCA cycle and its metabolites in infectious diseases of the lungs
Emerging role of the TCA cycle and its metabolites in lung disease. Xinan Lu, et al. Front Physiol. 2025;16(NA). PMC12394498, F2

Mechanisms of the TCA cycle and its metabolites in infectious diseases of the lungs. Macrophage effects on the TCA cycle in infectious lung disease promote infection progression and drug resistance. The inhibition of the TCA cycle by TB and ROS, promotes the release of inflammatory factors through promoting the conversion of macrophages to pro-inflammatory macrophages (M1-macrophages) and inhibits the production of ATP, which can cause resistance to drugs. COVID-19 leads to greater conversion of itaconyl-CoA to citramalyl-CoA mediated by upregulation of CLYBL, which in turn, promotes the conversion of itaconate to itaconyl-CoA and results in a decrease in itaconate. The decrease of itaconate decreases the expression of CD74 and Cst3, in macrophages; this, in turn, suppresses the antiviral effect. RSV promotes the conversion of macrophages to M1-macrophages and then stimulates the activity of SDH in the TCA cycle, which in turn facilitates the release of cytokines, such as IL-1β, through HIF-1α/NLRP3 pathway and contributes to the host defense response, stimulating lung tissue inflammation or injury. In the absence of HIF-1α, lung infection by Histoplasma capsulatum in MBCS resulted in the accumulation of fumarate, which further promoted IL-10 protein production by downregulating miR-27a expression IL-10 accumulation inhibits the ability of macrophages to respond to proinflammatory cytokines. (The blue arrows represent promotion, and the red arrows represent inhibition; created using BioRender.com)

Candidate Homo sapiens genes, from OCR of the figure and alias matching: MBCS, CD74, NLRP3, CLYBL
